# SP2 (Sp2 transcription factor)

Organism: Homo sapiens
Source: OmniPath curated transcription factor targets

Targets, with the resources that list them (255):
- ABCB8: DoRothEA, ENCODE-proximal, ReMap
- ABHD2: ENCODE-proximal
- ACAP2: ENCODE-proximal
- ACOT8: ENCODE-proximal
- ADPRS: ENCODE-proximal
- ADRM1: ENCODE-proximal
- AGPAT1: DoRothEA, ENCODE-proximal, ReMap
- AK2: DoRothEA, ENCODE-proximal, ReMap
- AKAP8L: ENCODE-proximal
- ALKBH7: ENCODE-proximal
- ANKHD1: ENCODE-proximal
- ANKRD16: ENCODE-proximal
- ANKRD30BL: ENCODE-proximal
- AP2A1 (adaptor related protein complex 2 subunit alpha 1): DoRothEA, ENCODE-proximal, ReMap
- ARHGEF1: DoRothEA, ENCODE-proximal, HOCOMOCO, ReMap
- ARL14EP: ENCODE-proximal
- ARMH1: ENCODE-proximal
- ARVCF: DoRothEA, ENCODE-proximal, ReMap
- ASPSCR1: ENCODE-distal
- ATG101: ENCODE-proximal
- ATP5F1B: ENCODE-proximal
- BPGM: DoRothEA, ENCODE-proximal, ReMap
- BRIX1: ENCODE-proximal
- CACYBP (calcyclin binding protein): ENCODE-proximal
- CAMTA1: ENCODE-proximal
- CANX: DoRothEA, ENCODE-proximal, ReMap
- CCDC116: ENCODE-proximal
- CCNL2: ENCODE-proximal
- CCT7: DoRothEA, ENCODE-proximal, ReMap
- CD14 (CD14 molecule): CollecTRI, DoRothEA, TRRUST; PMID 11698458
- CD7 (CD7 molecule): ENCODE-distal
- CD79A: ENCODE-proximal
- CDIPT: ENCODE-proximal
- CDKN2A (cyclin dependent kinase inhibitor 2A): CollecTRI, DoRothEA, HTRI, HTRIdb; PMID 19340300
- CEACAM1: CollecTRI, DoRothEA, ExTRI, TRRUST; PMID 15126343
- CENPA: DoRothEA, ENCODE-proximal, ReMap
- CIPC: ENCODE-proximal
- CIZ1: ENCODE-proximal
- CNOT3: ENCODE-proximal
- CNOT8: ENCODE-proximal
- CNST: ENCODE-proximal
- COG8: ENCODE-proximal
- COPS4: ENCODE-proximal
- COPS9: ENCODE-proximal
- COX7A2: ENCODE-proximal
- CREB3: ENCODE-proximal
- CRLF1: ENCODE-distal
- CYTH2: ENCODE-proximal
- DCAF15: ENCODE-proximal
- DCAF7: ENCODE-proximal
- DCUN1D4: DoRothEA, ENCODE-proximal, ReMap
- DGCR8: ENCODE-proximal
- DHX8: ENCODE-proximal
- DIDO1: ENCODE-proximal
- DNAJC7: ENCODE-proximal
- DNM2: DoRothEA, ENCODE-proximal, ReMap
- DNMT3A: CollecTRI, DoRothEA, TRRUST; PMID 15362956
- DNMT3B: CollecTRI, DoRothEA, JASPAR, TRRUST; PMID 15362956
- DOLPP1: ENCODE-proximal
- DRC3: ENCODE-proximal
- DUSP12: ENCODE-proximal
- EBI3 (Epstein-Barr virus induced 3): ENCODE-distal
- ECD: ENCODE-distal
- EEF1AKMT2: ENCODE-proximal
- EIF2AK3 (eukaryotic translation initiation factor 2 alpha kinase 3): ENCODE-proximal
- EIF3G: ENCODE-proximal
- EIF6: ENCODE-proximal
- ENSA: DoRothEA, ENCODE-proximal, ReMap
- EPCIP-AS1: ENCODE-proximal
- ERBB3: ENCODE-distal
- ERCC1: DoRothEA, ENCODE-proximal, ReMap
- ETFB (electron transfer flavoprotein subunit beta): ENCODE-distal
- EVI5L: ENCODE-proximal
- FAM133B: ENCODE-proximal
- FBH1: ENCODE-proximal
- FBXO24: ENCODE-proximal
- FIRRM (FIGNL1 interacting regulator of recombination and mitosis): ENCODE-proximal
- FLAD1 (flavin adenine dinucleotide synthetase 1): ENCODE-proximal
- FRS3: ENCODE-proximal
- G3BP1: ENCODE-proximal
- GATAD2A: DoRothEA, ENCODE-proximal, ReMap
- GGTLC2 (gamma-glutamyltransferase light chain 2): ENCODE-distal
- GLI4: ENCODE-proximal
- GNAZ: ENCODE-proximal
- GPR108: ENCODE-proximal
- H2AZ2: ENCODE-proximal
- HBP1: ENCODE-proximal
- HDGFL2: ENCODE-proximal
- HNRNPC: ENCODE-proximal
- HNRNPL (heterogeneous nuclear ribonucleoprotein L): ENCODE-proximal
- HSD17B2 (hydroxysteroid 17-beta dehydrogenase 2): CollecTRI, DoRothEA, TRRUST; PMID 18270252
- ILK: ENCODE-proximal
- ISOC2: DoRothEA, ENCODE-proximal, ReMap
- JRK: ENCODE-proximal
- KAT6B: ENCODE-proximal
- KDM1A: ENCODE-proximal
- KDM4B: ENCODE-proximal
- KHSRP: ENCODE-proximal
- KMT5C: ENCODE-proximal
- LBHD1: DoRothEA, ENCODE-proximal, ReMap
- LRCH4: ENCODE-proximal
- LRRC47: ENCODE-proximal
- LRRC59: ENCODE-proximal
- MACO1: ENCODE-proximal
- MAF1: ENCODE-proximal
- MAT2A: CollecTRI, DoRothEA, ExTRI, TRRUST; PMID 11124935, 11476892
- MDC1 (mediator of DNA damage checkpoint 1): ENCODE-proximal
- MDM4 (MDM4 regulator of p53): ENCODE-proximal
- MEGF8: ENCODE-proximal
- METTL18: ENCODE-proximal
- MMP9 (matrix metallopeptidase 9): CollecTRI, DoRothEA, DoRothEA-A, ExTRI, HTRI, HTRIdb, TRRUST; PMID 17071613
- MPV17L2: ENCODE-proximal
- MRPL12: ENCODE-proximal
- MRPS10: ENCODE-proximal
- MRPS33: ENCODE-proximal
- MTOR: ENCODE-proximal
- MYO7A: ENCODE-distal
- NAIF1: DoRothEA, ENCODE-proximal, ReMap
- NCBP1: ENCODE-proximal
- NCBP3 (nuclear cap binding subunit 3): ENCODE-proximal
- NDUFAF8: ENCODE-proximal
- NDUFB7 (NADH:ubiquinone oxidoreductase subunit B7): ENCODE-proximal
- NECAP2: ENCODE-proximal
- NFATC2IP: ENCODE-proximal
- NFE2L1: DoRothEA, ENCODE-proximal, ReMap
- NIP7: ENCODE-proximal
- NKIRAS2: DoRothEA, ENCODE-proximal, ReMap
- NLE1: ENCODE-proximal
- NOTUM: ENCODE-distal
- NUBP2 (NUBP iron-sulfur cluster assembly factor 2, cytosolic): ENCODE-proximal
- OSBP: ENCODE-proximal
- P2RY8: ENCODE-distal
- PAPSS2: CollecTRI, DoRothEA, ExTRI, TRRUST; PMID 11931653
- PAXBP1: ENCODE-proximal
- PCBP2 (poly(rC) binding protein 2): DoRothEA, ENCODE-proximal, ReMap
- PCYT1A: CollecTRI, GOA, SIGNOR; PMID 10744779
- PFDN5: ENCODE-proximal
- PGBD2 (piggyBac transposable element derived 2): ENCODE-proximal
- PHTF2: ENCODE-proximal
- PMF1: ENCODE-proximal
- POLQ: DoRothEA, ENCODE-proximal, ReMap
- POLR1H: ENCODE-proximal
- PRADC1: DoRothEA, ENCODE-proximal, ReMap
- PRICKLE4: ENCODE-proximal
- PRKACA: ENCODE-proximal
- PRMT1: ENCODE-proximal
- PROSER3: ENCODE-proximal
- PRPF18: ENCODE-proximal
- PRPSAP1: ENCODE-proximal
- PSCA: ENCODE-proximal
- PSMB1: DoRothEA, ENCODE-proximal, ReMap
- PWWP2A: ENCODE-proximal
- R3HCC1: ENCODE-proximal
- RAB11B: ENCODE-proximal
- RAB40C: DoRothEA, ENCODE-proximal, ReMap
- RAB5B: DoRothEA, ENCODE-proximal, ReMap
- RABGGTA: ENCODE-proximal
- RAD1: ENCODE-proximal
- RANBP1: ENCODE-proximal
- RBM15 (RNA binding motif protein 15): ENCODE-proximal
- RBM25: ENCODE-proximal
- RFX1: ARACNe-GTEx, DoRothEA, ENCODE-proximal, HOCOMOCO, ReMap
- RHOT2: ENCODE-proximal
- RINT1: ENCODE-proximal
- RNF216: ENCODE-proximal
- RNF5 (ring finger protein 5): ENCODE-proximal
- RPL10 (ribosomal protein L10): DoRothEA, ENCODE-proximal, ReMap
- RPL18: ENCODE-proximal
- RPL36: DoRothEA, ENCODE-proximal, ReMap
- RPS20: ENCODE-proximal
- RPS3A: ENCODE-proximal
- RPS7: ENCODE-proximal
- RRN3: ENCODE-proximal
- RRP8 (ribosomal RNA processing 8): ENCODE-proximal
- SCYL3: ENCODE-proximal
- SDF2L1: DoRothEA, ENCODE-proximal, ReMap
- SH2B1: DoRothEA, ENCODE-proximal, ReMap
- SH3GL1: ENCODE-proximal
- SHARPIN: ENCODE-proximal
- SIN3A: ENCODE-proximal
- SLC25A42: DoRothEA, ENCODE-proximal, ReMap
- SLC39A5: ENCODE-distal
- SLC9A1 (solute carrier family 9 member A1): ENCODE-proximal
- SMARCD1: ENCODE-proximal
- SNRPE (small nuclear ribonucleoprotein polypeptide E): ENCODE-proximal
- SP1: CollecTRI, ENCODE-proximal, ExTRI; PMID 18996436
- SP2: ENCODE-proximal
- SPATC1L (spermatogenesis and centriole associated 1 like): DoRothEA, ENCODE-proximal, ReMap
- SPHK2: DoRothEA, ENCODE-proximal, ReMap
- SPSB3: ENCODE-proximal
- SRRM3: ENCODE-proximal
- SSRP1: ENCODE-proximal
- STIP1: ENCODE-proximal
- STT3A: ENCODE-proximal
- SULT2A1: ENCODE-distal
- TANGO2: DoRothEA, ENCODE-proximal, ReMap
- TBCCD1 (TBCC domain containing 1): DoRothEA, ENCODE-proximal, ReMap
- TBPL1: ENCODE-proximal
- TCERG1: DoRothEA, ENCODE-proximal, ReMap
- TEPSIN: ENCODE-proximal
- TFB2M: ENCODE-proximal
- THAP7 (THAP domain containing 7): ENCODE-proximal
- THOC1: ENCODE-proximal
- TIMM10: DoRothEA, ENCODE-proximal, ReMap
- TLN1: ENCODE-proximal
- TMEM160: ENCODE-proximal
- TMEM53: ENCODE-proximal
- TMEM60: ENCODE-proximal
- TOM1L2: DoRothEA, ENCODE-proximal, ReMap
- TOMM40: ENCODE-proximal
- TRA: DoRothEA, TRRUST; PMID 1341900
- TRAF2: ENCODE-proximal
- TRIM41: ENCODE-proximal
- TRIM52: ENCODE-proximal
- TRMT2A: ENCODE-proximal
- TUBB: ENCODE-proximal
- TUBB4B: ENCODE-proximal
- TUFM: ENCODE-proximal
- UBE2J2 (ubiquitin conjugating enzyme E2 J2): ENCODE-proximal
- UBE2Z: ENCODE-proximal
- UBXN6: ENCODE-proximal
- UQCC3: ENCODE-proximal
- XTBD1: ENCODE-proximal
- YBX1: ENCODE-proximal
- YDJC: ENCODE-proximal
- YTHDF2: ENCODE-proximal
- ZBED8L: ENCODE-proximal
- ZBTB3: ENCODE-proximal
- ZCCHC4: ENCODE-proximal
- ZFTRAF1: DoRothEA, ENCODE-proximal, ReMap
- ZKSCAN1: DoRothEA, ENCODE-proximal, ReMap
- ZKSCAN4: ENCODE-proximal
- ZKSCAN5: DoRothEA, ENCODE-proximal, ReMap
- ZKSCAN8: ENCODE-proximal
- ZNF143 (zinc finger protein 143): DoRothEA, ENCODE-proximal, ReMap
- ZNF16: ENCODE-proximal
- ZNF251: ENCODE-proximal
- ZNF3: DoRothEA, ENCODE-proximal, ReMap
- ZNF35: ENCODE-proximal
- ZNF394 (zinc finger protein 394): ENCODE-proximal
- ZNF595: ENCODE-proximal
- ZNF598: DoRothEA, ENCODE-proximal, ReMap
- ZNF687: ENCODE-proximal
- ZNF696: DoRothEA, ENCODE-proximal, ReMap
- ZNF718: ENCODE-proximal
- ZNF768: DoRothEA, ENCODE-proximal, JASPAR, ReMap
- ZNF787: ENCODE-proximal
- ZNF789: ENCODE-proximal
- ZSCAN12: ENCODE-proximal
- ZSCAN25: ARACNe-GTEx, DoRothEA, ENCODE-proximal, ReMap
- ZSCAN26: ENCODE-proximal
- ZSCAN30: ENCODE-proximal
- ZSWIM1: ENCODE-proximal
- ZSWIM3: ENCODE-proximal
- ZSWIM4: DoRothEA, ENCODE-proximal, ReMap
